Enzyme: Transferred to 7.6.2.5
EC 3.6.3.41
Class: Hydrolases > Acting on acid anhydrides > Acting on acid anhydrides to catalyse transmembrane movement of substances

Comment
Transferred entry: heme-transporting ATPase. Now EC 7.6.2.5, heme-transporting ATPase

History
EC 3.6.3.41 created 2000, deleted 2018
